Caprolactam degradation and Phenylalanine metabolism in Kluyveromyces lactis NRRL Y-1140
Subsystem of OptFlux repository model iOD907, a genome-scale metabolic model of Kluyveromyces lactis NRRL Y-1140. It holds 2 reactions and 2 genes.

- C00001 H2O + C14144 5-Carboxy-2-pentenoyl-CoA <-> C14145 (3S)-3-Hydroxyadipyl-CoA in the cytoplasmic. R06942 C3 (5-Carboxy-2-pentenoyl-CoA+H2O<=>(3S)-3-Hydroxyadipyl-CoA) (EC 4.2.1.17), encoded by FOX2_KLULA_KLLA0E13817g.
- C00003 NAD+ + C14145 (3S)-3-Hydroxyadipyl-CoA <-> C02232 3-Oxoadipyl-CoA + C00004 NADH + C00080 H+ in the cytoplasmic. R06941 C3 ((3S)-3-Hydroxyadipyl-CoA+NAD+<=>3-Oxoadipyl-CoA+NADH+H+) (EC 1.1.1.157, 1.1.1.35), encoded by FOX2_KLULA_KLLA0E13817g or IFA38_KLLA0B09812g.